Curated chemical-gene interactions, Comparative Toxicogenomics Database (part 21 of 21)
Organism: Mus musculus

- [[the compound co-treated with sodium arsenite] affects regulation of primary metabolic process] which results in increased abundance of Glycine, in Serum (PMID 30208560)
- [[the compound co-treated with sodium arsenite] affects regulation of primary metabolic process] which results in increased abundance of Taurine, in Serum (PMID 30208560)
- sodium arsenite inhibits the reaction [[the compound affects regulation of primary metabolic process] which results in decreased abundance of Amino Acids], in Serum (PMID 30208560)
- sodium arsenite inhibits the reaction [[the compound affects regulation of primary metabolic process] which results in decreased abundance of Creatine], in Serum (PMID 30208560)
- sodium arsenite inhibits the reaction [[the compound affects regulation of primary metabolic process] which results in increased abundance of Lipids], in Serum (PMID 30208560)
- sodium arsenite promotes the reaction [[the compound affects regulation of primary metabolic process] which results in decreased abundance of Citric Acid], in Serum (PMID 30208560)
- sodium arsenite promotes the reaction [[the compound affects regulation of primary metabolic process] which results in decreased abundance of Lactic Acid], in Serum (PMID 30208560)
- the compound results in decreased regulation of testosterone biosynthetic process, in Testis, Leydig Cells, Cell Line (PMID 38440074)
- Melatonin inhibits the reaction [the compound results in decreased regulation of testosterone biosynthetic process], in Testis, Leydig Cells, Cell Line (PMID 38440074)
- the compound affects regulation of tissue remodeling, in Heart (PMID 25862758)
- the compound results in increased regulation of triglyceride metabolic process, in Liver, Blood, Serum (PMID 37211107)
- [Vancomycin co-treated with Metronidazole co-treated with Ampicillin co-treated with Neomycin] inhibits the reaction [the compound results in increased regulation of triglyceride metabolic process], in Liver (PMID 37211107)
- the compound affects regulation of urine volume, in Urine (PMID 29477810)
- 1,2-bis(2-aminophenoxy)ethane N,N,N',N'-tetraacetic acid acetoxymethyl ester inhibits the reaction [the compound results in increased release of cytochrome c from mitochondria], in Spermatocytes, Cell Line (PMID 26096086)
- the compound results in increased release of cytochrome c from mitochondria, in Sertoli Cells, Cell Line (PMID 24905940)
- the compound results in increased release of cytochrome c from mitochondria, in Spermatocytes, Cell Line (PMID 26096086)
- KN 62 inhibits the reaction [the compound results in increased release of cytochrome c from mitochondria], in Sertoli Cells, Cell Line (PMID 24905940)
- W 7 inhibits the reaction [the compound results in increased release of cytochrome c from mitochondria], in Sertoli Cells, Cell Line (PMID 24905940)
- [Ovalbumin co-treated with the compound] affects response to environmental enrichment (PMID 31597243)
- [Tetrachlorodibenzodioxin co-treated with 2,4,5,2',4',5'-hexachlorobiphenyl co-treated with Diethylhexyl Phthalate co-treated with the compound] inhibits the reaction [Estrogens deficiency results in decreased response to glucose], in Blood (PMID 29175711)
- the compound results in increased response to heat, in Foot (PMID 31312012)
- the compound affects response to oxidative stress, in 3T3 Cells (PMID 24604882)
- the compound results in decreased response to testosterone (PMID 29778459)
- [the compound results in decreased response to testosterone] which results in decreased susceptibility to Testosterone Propionate (PMID 29778459)
- the compound results in decreased RNA biosynthetic process, in Kidney (PMID 22125951)
- the compound results in decreased RNA biosynthetic process, in Liver (PMID 22125951)
- Quercetin inhibits the reaction [the compound results in decreased RNA biosynthetic process], in Liver (PMID 22125951)
- Quercetin inhibits the reaction [the compound results in decreased RNA biosynthetic process], in Kidney (PMID 22125951)
- the compound affects RNA methylation, in Liver (PMID 24433282)
- the compound results in decreased RNA methylation, in Spermatozoa (PMID 36469784)
- [the compound results in decreased RNA methylation] which results in decreased abundance of 6-methyladenine, in Spermatozoa (PMID 36469784)
- the compound results in increased RNA methylation, in Testis (PMID 36451259)
- [the compound results in increased RNA methylation] which results in increased abundance of 6-methyladenine, in Testis (PMID 36451259)
- FTO intron mutant form inhibits the reaction [[the compound results in decreased RNA methylation] which results in decreased abundance of 6-methyladenine], in Spermatozoa (PMID 36469784)
- the compound affects seminiferous tubule development, in Testis (PMID 30275377)
- the compound affects seminiferous tubule development, in Seminiferous Tubules (PMID 33173981, 33802611, 38882385)
- [the compound co-treated with Diethylhexyl Phthalate co-treated with diethyl phthalate co-treated with diisononyl phthalate co-treated with di-n-octyl phthalate co-treated with Dibutyl Phthalate co-treated with butylbenzyl phthalate co-treated with diisodecyl phthalate] affects seminiferous tubule development, in Testis, Seminiferous Tubules (PMID 37364641)
- the compound results in decreased seminiferous tubule development, in Testis (PMID 31201698)
- the compound affects serotonin metabolic process, in Hippocampus (PMID 23567477)
- the compound affects serotonin metabolic process, in Placenta (PMID 32071231)
- [the compound affects serotonin metabolic process] which results in decreased abundance of Serotonin, in Placenta (PMID 32071231)
- the compound results in increased serotonin metabolic process, in Hippocampus (PMID 23567477)
- the compound results in increased serotonin metabolic process, in Pons (PMID 23567477)
- the compound results in increased serotonin metabolic process, in Medulla Oblongata (PMID 23567477)
- [the compound co-treated with Stigmasterol] results in increased Sertoli cell development, in Seminiferous Tubules (PMID 30245210)
- the compound inhibits the reaction [GW 4064 results in increased Sertoli cell development], in Seminiferous Tubules (PMID 30245210)
- NR1H4 gene mutant form inhibits the reaction [[the compound co-treated with Stigmasterol] results in increased Sertoli cell development], in Seminiferous Tubules (PMID 30245210)
- [the compound co-treated with Stigmasterol] affects Sertoli cell proliferation, in Seminiferous Tubules (PMID 30245210)
- the compound results in decreased Sertoli cell proliferation, in Seminiferous Tubules (PMID 30245210)
- NR1H4 gene mutant form inhibits the reaction [[the compound co-treated with Stigmasterol] results in decreased Sertoli cell proliferation], in Seminiferous Tubules (PMID 30245210)
- NR1H4 gene mutant form inhibits the reaction [the compound results in decreased Sertoli cell proliferation], in Seminiferous Tubules (PMID 30245210)
- the compound results in decreased sex differentiation, in Septal Nuclei (PMID 27841950)
- the compound results in decreased sex differentiation, in Amygdala (PMID 27841950)
- the compound results in decreased sex differentiation, in Ventromedial Hypothalamic Nucleus (PMID 27841950)
- the compound results in decreased sex differentiation, in Hypothalamus, Anterior (PMID 27841950)
- [the compound results in decreased sex differentiation] which results in decreased expression of AVP protein, in Septal Nuclei (PMID 27841950)
- [the compound results in decreased sex differentiation] which results in decreased expression of AVP protein, in Amygdala (PMID 27841950)
- [the compound results in decreased sex differentiation] which results in decreased expression of ESR1 protein, in Septal Nuclei (PMID 27841950)
- [the compound results in decreased sex differentiation] which results in decreased expression of ESR1 protein, in Ventromedial Hypothalamic Nucleus (PMID 27841950)
- [the compound results in decreased sex differentiation] which results in increased expression of ESR1 protein, in Hypothalamus, Anterior (PMID 27841950)
- Ashwagandha inhibits the reaction [the compound results in decreased short-term memory] (PMID 31064381)
- the compound results in decreased short-term memory (PMID 31064381)
- the compound affects skeletal system development, in Skeleton (PMID 30321649)
- the compound affects social behavior (PMID 20691692, 28641223, 31188430)
- the compound results in increased social behavior, in Fetus (PMID 34049886)
- [diethyl phthalate co-treated with Dibutyl Phthalate co-treated with butylbenzyl phthalate co-treated with diisodecyl phthalate co-treated with bis(2-propylheptyl)phthalate co-treated with the compound co-treated with 3,5,6-trichloro-2-pyridinol co-treated with 3-phenoxybenzoic acid co-treated with Dichlorodiphenyl Dichloroethylene] results in decreased social behavior (PMID 32518293)
- the compound results in decreased somite development, in Embryo, Mammalian (PMID 31756439)
- the compound results in decreased somite development, in Embryo, Mammalian, Branchial Region (PMID 31756439)
- [Caffeine co-treated with the compound] affects somite development, in Embryo, Mammalian, Branchial Region (PMID 31756439)
- the compound results in decreased specification of segmental identity, mandibular segment, in Embryo, Mammalian (PMID 31756439)
- [Caffeine co-treated with the compound] results in decreased specification of segmental identity, mandibular segment, in Embryo, Mammalian, Branchial Region (PMID 31756439)
- the compound results in decreased specification of segmental identity, maxillary segment, in Embryo, Mammalian (PMID 31756439)
- [Caffeine co-treated with the compound] results in decreased specification of segmental identity, maxillary segment, in Embryo, Mammalian, Branchial Region (PMID 31756439)
- [the compound co-treated with Stigmasterol] results in decreased spermatid development, in Epididymis (PMID 30245210)
- NR1H4 gene mutant form inhibits the reaction [[the compound co-treated with Stigmasterol] results in decreased spermatid development], in Epididymis (PMID 30245210)
- [the compound co-treated with Stigmasterol] results in decreased spermatocyte division, in Testis (PMID 30245210)
- NR1H4 gene mutant form inhibits the reaction [[the compound co-treated with Stigmasterol] results in decreased spermatocyte division], in Testis (PMID 30245210)
- the compound affects spermatogenesis, in Testis (PMID 36451259, 38021376)
- the compound affects spermatogenesis, in Epididymis, Spermatozoa (PMID 38882385)
- [the compound affects spermatogenesis] which affects sperm flagellum, in Epididymis, Spermatozoa (PMID 38882385)
- [the compound affects spermatogenesis] which affects sperm head, in Epididymis, Spermatozoa (PMID 38882385)
- [the compound co-treated with Diethylhexyl Phthalate co-treated with diethyl phthalate co-treated with diisononyl phthalate co-treated with di-n-octyl phthalate co-treated with Dibutyl Phthalate co-treated with butylbenzyl phthalate co-treated with diisodecyl phthalate] results in decreased spermatogenesis, in Testis, Spermatozoa (PMID 37364641)
- the compound results in decreased spermatogenesis, in Testis (PMID 30275377, 31201698, 31532523)
- the compound results in decreased spermatogenesis, in Epididymis (PMID 31489793, 36315628)
- the compound results in decreased spermatogenesis, in Spermatocytes (PMID 22951085)
- the compound results in decreased spermatogenesis, in Spermatozoa (PMID 29741722)
- the compound results in decreased spermatogenesis, in Epididymis, Spermatozoa (PMID 32956838)
- the compound results in decreased sperm motility, in Testis (PMID 30321649)
- the compound results in decreased sperm motility, in Epididymis (PMID 36966614)
- the compound results in decreased sperm motility, in Spermatozoa (PMID 36347119, 38922122)
- the compound results in decreased sperm motility, in Epididymis, Spermatozoa (PMID 31489793)
- Flavonoids inhibits the reaction [the compound results in decreased sperm motility], in Epididymis (PMID 36966614)
- the compound affects spindle assembly, in Oocytes (PMID 28178360)
- Melatonin inhibits the reaction [the compound affects spindle assembly], in Oocytes (PMID 28178360)
- the compound results in decreased spindle assembly involved in female meiosis II, in Ovarian Follicle, Oocytes, Cells, Cultured (PMID 29958887)
- the compound results in decreased stem cell proliferation, in Testis, Adult Germline Stem Cells (PMID 35479511)
- the compound results in decreased steroid biosynthetic process, in Ovarian Follicle (PMID 24025742)
- the compound results in increased stress fiber assembly, in Breast, Cell Line, Tumor (PMID 25096985)
- the compound results in increased stress fiber assembly, in Mammary Glands, Animal, Breast, Cell Line, Tumor (PMID 37414130)
- the compound results in increased stress granule assembly, in Embryo, Mammalian, Fibroblasts (PMID 33431410)
- EIF2S1 protein mutant form inhibits the reaction [the compound results in increased stress granule assembly], in Embryo, Mammalian, Fibroblasts (PMID 33431410)
- the compound results in decreased succinate dehydrogenase (ubiquinone) activity, in Testis, Mitochondria (PMID 21840368)
- the compound results in decreased succinate dehydrogenase (ubiquinone) activity, in Liver, Mitochondria (PMID 31387175)
- Melatonin inhibits the reaction [the compound results in decreased succinate dehydrogenase (ubiquinone) activity], in Testis, Mitochondria (PMID 21840368)
- [the compound co-treated with Calcimycin] results in increased superoxide anion generation, in Carotid Arteries (PMID 25103225)
- the compound results in increased superoxide anion generation, in Carotid Arteries (PMID 25103225)
- [KN 93 co-treated with Losartan] inhibits the reaction [[the compound co-treated with Calcimycin] results in increased superoxide anion generation], in Carotid Arteries (PMID 25103225)
- KN 93 inhibits the reaction [[the compound co-treated with Calcimycin] results in increased superoxide anion generation], in Carotid Arteries (PMID 25103225)
- Losartan inhibits the reaction [[the compound co-treated with Calcimycin] results in increased superoxide anion generation], in Carotid Arteries (PMID 25103225)
- Ashwagandha inhibits the reaction [the compound results in decreased superoxide dismutase activity], in Hippocampus (PMID 31064381)
- the compound promotes the reaction [Dietary Fats results in decreased superoxide dismutase activity], in Liver (PMID 33265944)
- the compound results in decreased superoxide dismutase activity, in Liver (PMID 31387175)
- the compound results in decreased superoxide dismutase activity, in Sertoli Cells, Cell Line (PMID 22269103)
- the compound results in decreased superoxide dismutase activity, in Macrophages, Cell Line, Intracellular Space (PMID 31453682)
- the compound results in decreased superoxide dismutase activity, in Serum (PMID 31387175, 33173981)
- the compound results in decreased superoxide dismutase activity, in Colon (PMID 31387175, 33485121, 36633214)
- the compound results in decreased superoxide dismutase activity, in Hippocampus (PMID 31064381)
- the compound results in decreased superoxide dismutase activity, in Plasma (PMID 33485121)
- the compound results in decreased superoxide dismutase activity, in Spermatozoa (PMID 36966614)
- Flavonoids inhibits the reaction [the compound results in decreased superoxide dismutase activity], in Spermatozoa (PMID 36966614)
- Ginsenosides inhibits the reaction [the compound results in decreased superoxide dismutase activity], in Sertoli Cells, Cell Line (PMID 22269103)
- Melatonin inhibits the reaction [the compound results in decreased superoxide dismutase activity], in Colon (PMID 36633214)
- [diethyl phthalate co-treated with Dibutyl Phthalate co-treated with butylbenzyl phthalate co-treated with diisodecyl phthalate co-treated with bis(2-propylheptyl)phthalate co-treated with the compound co-treated with 3,5,6-trichloro-2-pyridinol co-treated with 3-phenoxybenzoic acid co-treated with Dichlorodiphenyl Dichloroethylene] affects swimming behavior (PMID 32518293)
- the compound results in decreased synapse organization, in Brain, Neurons, Cell Line, Tumor (PMID 32512148)
- the compound affects synaptonemal complex assembly, in Oocytes (PMID 40036665)
- the compound affects T cell activation, in Spleen (PMID 35752395)
- the compound affects T cell differentiation in thymus, in Thymus Gland (PMID 35752395)
- the compound results in increased T cell proliferation, in Uterus (PMID 38431166)
- the compound affects telomere maintenance, in Spermatozoa (PMID 36966614)
- Flavonoids inhibits the reaction [the compound affects telomere maintenance], in Spermatozoa (PMID 36966614)
- the compound affects testosterone biosynthetic process, in Serum (PMID 33173981)
- the compound affects testosterone biosynthetic process, in Testis (PMID 24024361, 33802611, 38021376)
- the compound affects testosterone biosynthetic process, in Brain (PMID 34601267)
- [the compound affects testosterone biosynthetic process] which results in decreased abundance of Testosterone, in Testis (PMID 33802611, 38021376)
- [the compound affects testosterone biosynthetic process] which results in decreased abundance of Testosterone, in Serum (PMID 33297044)
- [the compound affects testosterone biosynthetic process] which results in decreased abundance of Testosterone, in Brain (PMID 34601267)
- [the compound affects testosterone biosynthetic process] which results in increased abundance of Testosterone, in Serum (PMID 33173981)
- the compound results in decreased testosterone biosynthetic process, in Brain (PMID 25112706, 29778459)
- the compound results in decreased testosterone biosynthetic process, in Serum (PMID 28970132, 29778459, 30275377)
- the compound results in decreased testosterone biosynthetic process, in Leydig Cells, Cell Line (PMID 28697429)
- the compound results in decreased testosterone biosynthetic process, in Heart, Serum (PMID 31263496)
- the compound affects testosterone secretion, in Serum (PMID 31532523)
- the compound results in decreased testosterone secretion, in Testis (PMID 24024361)
- the compound results in decreased testosterone secretion, in Serum (PMID 31201698)
- the compound results in increased T-helper 17 cell differentiation, in Spleen, CD4-Positive T-Lymphocytes (PMID 32911021)
- the compound results in increased T-helper 17 cell lineage commitment, in Spleen (PMID 32702508)
- Cholecalciferol inhibits the reaction [the compound results in increased T-helper 17 cell lineage commitment], in Spleen (PMID 32702508)
- the compound affects thyroid hormone metabolic process, in Serum (PMID 34314248)
- [the compound affects thyroid hormone metabolic process] which results in decreased abundance of Thyroxine, in Serum (PMID 34314248)
- the compound results in decreased tight junction organization, in Intestine, Small, Intestinal Mucosa (PMID 32540565)
- the compound affects tissue morphogenesis, in Dentate Gyrus (PMID 35598803)
- the compound affects tissue morphogenesis, in CA1 Region, Hippocampal (PMID 35598803)
- the compound results in decreased translation, in Liver (PMID 22125951)
- the compound results in decreased translation, in Kidney (PMID 22125951)
- Quercetin inhibits the reaction [the compound results in decreased translation], in Liver (PMID 22125951)
- Quercetin inhibits the reaction [the compound results in decreased translation], in Kidney (PMID 22125951)
- [the compound co-treated with 1-Methyl-3-isobutylxanthine co-treated with Dexamethasone co-treated with INS protein] results in increased triglyceride biosynthetic process, in 3T3-L1 Cells (PMID 30665118)
- [the compound co-treated with Diethylhexyl Phthalate co-treated with Tetrachlorodibenzodioxin co-treated with 2,4,5,2',4',5'-hexachlorobiphenyl] results in decreased triglyceride biosynthetic process, in Plasma (PMID 30722647)
- the compound results in increased triglyceride biosynthetic process, in 3T3 Cells (PMID 25111128)
- the compound results in increased triglyceride biosynthetic process, in Liver (PMID 24959901, 28483554, 28796629)
- the compound results in increased triglyceride biosynthetic process, in Serum (PMID 28483554, 31470036)
- [Dietary Fats co-treated with the compound] results in increased triglyceride biosynthetic process, in Liver (PMID 24959901)
- [Dietary Fats co-treated with Dietary Sucrose] inhibits the reaction [[the compound co-treated with Diethylhexyl Phthalate co-treated with Tetrachlorodibenzodioxin co-treated with 2,4,5,2',4',5'-hexachlorobiphenyl] results in decreased triglyceride biosynthetic process], in Plasma (PMID 30722647)
- [Dietary Sucrose co-treated with Dietary Fats co-treated with the compound co-treated with Diethylhexyl Phthalate co-treated with Tetrachlorodibenzodioxin co-treated with 2,4,5,2',4',5'-hexachlorobiphenyl] results in increased triglyceride biosynthetic process, in Liver (PMID 30722647)
- MIR192 mRNA inhibits the reaction [the compound results in increased triglyceride biosynthetic process], in Serum (PMID 28483554)
- MIR192 mRNA inhibits the reaction [the compound results in increased triglyceride biosynthetic process], in Liver (PMID 28483554)
- [Tetrachlorodibenzodioxin co-treated with 2,4,5,2',4',5'-hexachlorobiphenyl co-treated with Diethylhexyl Phthalate co-treated with the compound] results in increased triglyceride biosynthetic process, in Liver (PMID 28433925)
- [Tetrachlorodibenzodioxin co-treated with the compound co-treated with 2,4,5,2',4',5'-hexachlorobiphenyl co-treated with Diethylhexyl Phthalate co-treated with Dietary Fats] results in increased triglyceride biosynthetic process, in Liver (PMID 23756648)
- [the compound affects triglyceride homeostasis] which results in decreased abundance of Triglycerides, in Serum (PMID 35341816)
- [the compound affects triglyceride homeostasis] which results in increased abundance of Triglycerides, in 3T3-L1 Cells (PMID 35341816)
- [the compound co-treated with Diethylhexyl Phthalate co-treated with Dibutyl Phthalate co-treated with butylbenzyl phthalate co-treated with diethyl phthalate co-treated with di-n-octyl phthalate co-treated with diisodecyl phthalate co-treated with diisononyl phthalate] results in decreased triglyceride homeostasis, in Liver (PMID 35739755)
- the compound results in decreased triglyceride homeostasis, in Serum (PMID 27502578, 32540565)
- the compound results in decreased triglyceride homeostasis, in Liver (PMID 32540565)
- [the compound results in decreased triglyceride homeostasis] which results in increased abundance of Triglycerides, in Serum (PMID 27502578, 32540565)
- [the compound results in decreased triglyceride homeostasis] which results in increased abundance of Triglycerides, in Liver (PMID 32540565)
- APOD protein inhibits the reaction [[the compound affects triglyceride metabolic process] which results in increased abundance of Triglycerides], in Hepatocytes, Cell Line (PMID 37755785)
- the compound affects triglyceride metabolic process, in Liver (PMID 32623698, 33221593, 37701206)
- the compound affects triglyceride metabolic process, in Serum (PMID 37701206)
- the compound affects triglyceride metabolic process, in Plasma (PMID 33221593)
- the compound affects triglyceride metabolic process, in 3T3-L1 Cells (PMID 34801515)
- the compound affects triglyceride metabolic process, in Hepatocytes, Cell Line (PMID 37755785)
- the compound affects triglyceride metabolic process, in Embryo, Mammalian, Fibroblasts, Cells, Cultured (PMID 37105096)
- [the compound affects triglyceride metabolic process] which results in decreased abundance of Triglycerides, in Plasma (PMID 33221593)
- [the compound affects triglyceride metabolic process] which results in decreased abundance of Triglycerides, in Liver (PMID 33221593)
- [the compound affects triglyceride metabolic process] which results in increased abundance of Triglycerides, in Liver (PMID 32623698, 37701206, 37755785)
- [the compound affects triglyceride metabolic process] which results in increased abundance of Triglycerides, in Serum (PMID 37701206)
- [the compound affects triglyceride metabolic process] which results in increased abundance of Triglycerides, in Hepatocytes, Cell Line (PMID 37755785)
- [the compound affects triglyceride metabolic process] which results in increased abundance of Triglycerides, in Embryo, Mammalian, Fibroblasts, Cells, Cultured (PMID 37105096)
- the compound promotes the reaction [[Dietary Fats affects triglyceride metabolic process] which results in increased abundance of Triglycerides], in Liver (PMID 32623698)
- the compound promotes the reaction [[Dietary Fats affects triglyceride metabolic process] which results in increased abundance of Triglycerides], in Serum (PMID 33265944)
- Dietary Fats promotes the reaction [[the compound affects triglyceride metabolic process] which results in increased abundance of Triglycerides], in Liver (PMID 32623698)
- ginsenoside Rh1 inhibits the reaction [[the compound affects triglyceride metabolic process] which results in increased abundance of Triglycerides], in Liver (PMID 32623698)
- [LDLR protein affects the susceptibility to the compound] which affects triglyceride metabolic process, in Aorta (PMID 31842455)
- [[LDLR protein affects the susceptibility to the compound] which affects triglyceride metabolic process] which affects the abundance of Triglycerides, in Aorta (PMID 31842455)
- the compound affects triglyceride transport, in 3T3-L1 Cells (PMID 34801515)
- the compound results in decreased tryptophan biosynthetic process, in Colon (PMID 34082316)
- the compound results in decreased tryptophan biosynthetic process, in Hippocampus (PMID 34082316)
- the compound results in decreased tryptophan biosynthetic process, in Blood, Serum (PMID 34082316)
- the compound results in increased tryptophan biosynthetic process, in Fetus (PMID 28549143)
- the compound results in increased tryptophan biosynthetic process (PMID 28549143)
- the compound results in increased type B pancreatic cell apoptotic process, in Insulin-Secreting Cells (PMID 24189131)
- the compound results in decreased ubiquinol-cytochrome-c reductase activity, in Liver, Mitochondria (PMID 31387175)
- the compound results in increased urea cycle, in Serum (PMID 29477810)
- Cesium-137 inhibits the reaction [the compound results in increased urea cycle], in Serum (PMID 29477810)
- the compound affects uterine epithelium development, in Uterus (PMID 24769007)
- the compound affects uterine gland development, in Endometrium (PMID 30892605)
- the compound results in increased vasculature development, in Uterus (PMID 39322090)
- the compound results in decreased vasculogenesis, in Embryo, Mammalian, Yolk Sac (PMID 31756439)
- [Caffeine co-treated with the compound] results in decreased vasculogenesis, in Embryo, Mammalian, Yolk Sac (PMID 31756439)
- Ashwagandha inhibits the reaction [the compound results in decreased visual learning] (PMID 31064381)
- the compound affects visual learning (PMID 34838597, 36656826)
- the compound results in decreased visual learning (PMID 31064381)
- HDAC2 protein affects the reaction [the compound affects visual learning] (PMID 34838597)
- [Caffeine co-treated with the compound] results in decreased visual system development, in Embryo, Mammalian (PMID 31756439)
- the compound inhibits the reaction [Glucose results in increased voltage-gated calcium channel activity], in Pancreas, Insulin-Secreting Cells, Cells, Cultured (PMID 28924161)
- the compound inhibits the reaction [[Potassium Chloride co-treated with Diazoxide] results in increased voltage-gated calcium channel activity], in Pancreas, Insulin-Secreting Cells, Cells, Cultured (PMID 28924161)
- the compound results in decreased voltage-gated potassium channel activity, in Pancreas, Insulin-Secreting Cells (PMID 31250031)
- ESR2 protein affects the reaction [the compound results in decreased voltage-gated potassium channel activity], in Pancreas, Insulin-Secreting Cells (PMID 31250031)
- 4-(2-phenyl-5,7-bis(trifluoromethyl)pyrazolo(1,5-a)pyrimidin-3-yl)phenol affects the reaction [the compound results in increased voltage-gated sodium channel activity], in Ganglia, Spinal (PMID 31312012)
- the compound results in decreased voltage-gated sodium channel activity, in Pancreas, Insulin-Secreting Cells (PMID 31250031)
- the compound results in increased voltage-gated sodium channel activity, in Ganglia, Spinal (PMID 31312012)
- ESR2 protein affects the reaction [the compound results in decreased voltage-gated sodium channel activity], in Pancreas, Insulin-Secreting Cells (PMID 31250031)
- Wortmannin inhibits the reaction [the compound results in increased voltage-gated sodium channel activity], in Ganglia, Spinal (PMID 31312012)
- the compound results in increased white fat cell proliferation, in Peritoneum, Adipose Tissue (PMID 37105096)
- the compound affects wound healing, spreading of cells, in Dermis (PMID 35051763)
- the compound inhibits the reaction [Streptozocin results in decreased wound healing, spreading of cells], in Dermis (PMID 35051763)
- the compound results in increased wound healing, spreading of cells, in Mammary Glands, Animal, Breast, Cell Line, Tumor (PMID 37414130)
- the compound affects xanthine metabolic process, in Liver (PMID 31778932)
- [the compound affects xanthine metabolic process] which results in decreased abundance of Xanthine, in Liver (PMID 31778932)

Compound: bisphenol A (MeSH C006780)
